# Phytochemical Compounds (part 1 of 3)
KEGG BRITE hierarchy br08003

## Alkaloids
Alkaloids derived from ornithine
  Pyrrolidine alkaloids
    C06179 Hygrine
    C11359 (-)-Hygrine
    C06521 Cuscohygrine
    C10152 (-)-Hygroline
    C10172 Stachydrine
    C08283 Homostachydrine
    C10151 3-Hydroxystachydrine
  Pyrrolizidine alkaloids
    C10124 Alexine
    C10263 Amabiline
    C10132 Australine
    C10277 Anacrotine
    C10279 Angularine
    C10280 Auriculine
    C10282 Clivoline
    C10284 Crotanecine
    C10286 Doronine
    C10299 Echimidine
    C10301 Europine
    C10304 Fulvine
    C10319 Heliosupine
    C10321 Heliotridine
    C10278 O-7-Angelylheliotridine
    C10324 Heliotrine
    C10326 Indicine
    C10328 Integerrimine
    C10330 Intermedine
    C16750 Acetylintermedine
    C10339 Jacobine
    C10341 Lasiocarpine
    C10344 Latifoline
    C10347 Lycopsamine
    C16751 Acetyllycopsamine
    C10336 Isolycopsamine
    C10348 Macrophylline
    C10350 Monocrotaline
    C10353 Nemorensine
    C10356 Otonecine
    C10357 Parsonsine
    C10359 Petasitenine
    C10361 Phalaenopsine T
    C10363 Platyphylline
    C10364 Retrorsine
    C10375 Riddelline
    C10378 Rinderine
    C10380 Rosmarinine
    C06177 Retronecine
    C10383 Sarracine
    C06176 Senecionine
    C15612 Senecionine N-oxide
    C10391 Seneciphylline
    C10393 Senecivernine
    C10396 Senkirkine
    C10400 Supinidine
    C10403 Supinine
    C10408 Symlandine
    C10409 Symphytine
    C12440 Trachelanthamidine
    C10410 Triangularine
    C10411 Tussilagine
    C10412 Uplandicine
    C10413 Usaramine
  Tropane alkaloids
    C10841 Anatoxin a
    C10842 Anisodamine
    C10844 Apohyoscine
    C01479 Atropine
    C10843 Apoatropine
    C10845 Belladonnine
    C10846 Bellendine
    C10849 Brugine
    C10850 Calystegin A3
    C10581 Cichorine
    C01416 Cocaine
    C10853 Cochlearine
    C10854 Convolamine
    C10856 Convolvine
    C10852 Cinnamoylcocaine
    C10857 Darlingine
    C10858 Ecgonine
    C12448 Ecgonine methyl ester
    C10847 Benzoylecgonine
    C12449 Pseudoecgonine
    C12450 Pseudoecgonyl-CoA
    C02046 L-Hyoscyamine
    C03325 (6S)-Hydroxyhyoscyamine
    C10862 Norhyoscyamine
    C10859 Knightinol
    C10860 Littorine
    C10861 Meteloidine
    C02066 Pseudotropine
    C10863 Phyllalbine
    C10864 Physoperuvine
    C01851 Scopolamine
    C10866 Scopoline
    C10867 Strobamine
    C10848 Tropacocaine
    C00729 Tropine
    C12453 Acetylpseudotropine
    C12452 Acetyltropine
    C00783 Tropinone
    C10868 Tigloidine
    C10869 Valeroidine
Alkaloids derived from lysine
  Indolizidine alkaloids
    C02256 Castanospermine
    C10591 (+)-Elaeocarpine
    C10592 Elaeokanine C
    C10155 Lentiginosine
    C06185 Slaframine
    C10173 Swainsonine
  Quinolizidine alkaloids
    C10747 Albine
    C10749 Ammothamnine
    C10750 Anagyrine
    C10751 Angustifoline
    C10753 Argentine
    C10752 Aphylline
    C10754 Argyrolobine
    C10755 Baptifoline
    C10758 Camoensine
    C10757 Calpurnine
    C09856 Carolinianine
    C10760 Caulophylline
    C09860 Cernuine
    C10762 Cinegalline
    C10763 Cytisine
    C09945 Deoxynupharidine
    C10767 Dimethamine
    C10769 Lamprolobine
    C10772 Lupanine
    C02621 13-Hydroxylupanine
    C04170 13-(2-Methylcrotonoyl)oxylupanine
    C10764 5,6-Dehydrolupanine
    C10773 Lupinine
    C09874 Lycocernuine
    C10774 Matrine
    C10776 Nuttalline
    C10780 Retamine
    C10781 Rhombifoline
    C10782 Sophoramine
    C10783 (-)-Sparteine
    C10789 Thermospine
    C10790 Tinctorine
  Piperidine alkaloids
    C10123 Adenocarpine
    C10125 Ammodendrine
    C06183 L-(+)-Anaferine
    C11358 D-(-)-Anaferine
    C10127 Anibine
    C10130 Astrocasine
    C10131 Astrophylline
    C10134 Buchananine
    C10135 Carpaine
    C10136 Cassine
    C10139 Cryptophorine
    C10141 Deoxymannojirimycin
    C10142 Dioscorine
    C10144 Fagomine
    C10146 Fusaric acid
    C10148 Girgensonine
    C10150 Harzianopyridone
    C10156 Lobelanidine
    C10157 Lobelanine
    C07475 Lobeline
    C10153 Isolobinine
    C10158 Mearsine
    C10162 Nigrifactin
    C10163 Nitramine
    C10164 Picolinic acid
    C10166 Piplartine
    C06182 Pelletierine
    C06184 N-Methylpelletierine
    C10865 Pseudopelletierine
    C00408 L-Pipecolate
    C06181 Piperideine
    C03882 Piperine
    C10167 (+)-Prosopinine
    C10168 Pseudoconhydrine
    C10170 Santiaguine
    C10171 (-)-Sedamine
Alkaloids derived from nicotinic acid
  Pyridine alkaloids
    C06180 Anabasine
    C11357 (-)-Anabasine
    C10126 Anatabine
    C10128 Arecaidine
    C10129 Arecoline
    C10149 Guvacine
    C10160 Myosmine
    C10161 Nicotyrine
    C00153 Nicotinamide
    C00253 Nicotinate
    C00745 Nicotine
    C01004 N-Methylnicotinate
    C01020 6-Hydroxynicotinate
    C01185 Nicotinate D-ribonucleotide
    C13051 Nicotinic acid adenine dinucleotide phosphate
    C06524 Nornicotine
    C11360 (+)-Nornicotine
    C01526 Ricinine
Alkaloids derived from tyrosine
  Isoquinoline alkaloids
    C08514 3-Acetylnerbowdine
    C05322 7-O-Acetylsalutaridinol
    C09322 Actinodaphnine
    C09323 Adiantifoline
    C09324 (+)-Adlumine
    C09325 Aknadicine
    C09327 Alangicine
    C09328 Alangimarckine
    C09330 Alangiside
    C11813 Demethylalangiside
    C11814 Demethylisoalangiside
    C02134 Allocryptopine
    C08516 Amaryllisine
    C08517 Ambelline
    C09334 Amurine
    C09337 Ankorine
    C09338 Annolobine
    C09339 (-)-Annonaine
    C09340 (-)-Apoglaziovine
    C08469 Aristolochic acid
    C11141 (+)-Atherospermoline
    C16707 (S)-Autumnaline
    C09357 Berbamine
    C05177 Berbamunine
    C06512 2'-Norberbamunine
    C09352 (+)-Bebeerine
    C09360 Berberastine
    C00757 Berberine
    C05204 (S)-Tetrahydroprotoberberine
    C09364 Bicuculline
    C09365 Boldine
    C09541 (S)-Isoboldine
    C09366 Bracteoline
    C09367 Bulbocapnine
    C09368 (-)-Caaverine
    C09369 Calafatimine
    C11818 (R)-Canadine
    C03329 (S)-Canadine
    C09371 Capaurine
    C09372 Capnoidine
    C08521 Caranine
    C08513 Acetylcaranine
    C08522 Caribine
    C08523 Carinatine
    C09375 (+-)-Carnegine
    C09377 Caseadine
    C09380 Cassythine
    C08524 Cavinine
    C09389 (+)-Cassythicine
    C09390 Cephaeline
    C10580 Cephalotaxine
    C09391 Cepharanthine
    C05174 (S)-Cheilanthifoline
    C12242 Chelidonine
    C06327 Chelirubine
    C05193 12-Hydroxydihydrochelirubine
    C05194 Dihydrochelirubine
    C06161 (S)-Coclaurine
    C05243 (R)-N-Methylcoclaurine
    C05176 (S)-N-Methylcoclaurine
    C06160 (S)-Norcoclaurine
    C05202 3'-Hydroxy-N-methyl-(S)-coclaurine
    C06174 Codeine
    C06171 Codeinone
    C07592 Colchicine
    C01795 Columbamine
    C04118 (S)-Tetrahydrocolumbamine
    C09393 Corpaine
    C15530 Corydaline
    C17591 (S)-Corytuberine
    C08525 Crinamine
    C12162 Crinine
    C09415 Daphnandrine
    C09419 Dauricine
    C11250 Demecolcine
    C16710 N-Formyldemecolcine
    C17426 Dicentrine
    C19980 Domesticine
    C09421 Emetine
    C11816 Protoemetine
    C09420 Emetamine
    C09422 Erysonine
    C09423 Erysotrine
    C09424 Erythratidine
    C06531 alpha-Erythroidine
    C13682 Dihydro-beta-erythroidine
    C09430 Fagaridine
    C09438 Fagaronine
    C09441 Fetidine
    C16713 Floramultine
    C09444 Fumaricine
    C08526 Galanthamine
    C12173 Norgalanthamine
    C09445 Gigantine
    C09446 Glaucine
    C19981 Gloriosine
    C06511 Guattegaumerine
    C09458 Gyrocarpine
    C08527 Haemanthamine
    C10597 Harringtonine
    C09461 Hernandezine
    C09459 Hasubanonine
    C09460 Heliamine
    C09462 (-)-alpha-Hydrastine
    C13799 (+)-beta-Hydrastine
    C16708 Isoandrocymbine
    C16709 O-Methylandrocymbine
    C09464 Ipecoside
    C07304 Deacetylisoipecoside
    C07307 Deacetylipecoside
    C09543 Isochondrodendrine
    C09546 Isococculidine
    C09549 Isocorydine
    C09553 Jatrorrhizine
    C16714 Kreysigine
    C17592 Laudanine
    C09555 (-)-Laudanidine
    C09558 Laudanosine
    C02916 (S)-Norlaudanosoline
    C06517 (S)-6-O-Methylnorlaudanosoline
    C09573 Lophophorine
    C09571 Lophocerine
    C09575 (+)-Luguine
    C08532 Lycorine
    C09580 Macoline
    C09223 Mesembrenone
    C09224 Mesembrine
    C09225 Mesembrinol
    C06165 Macarpine
    C05316 Dihydromacarpine
    C09581 Magnoflorine
    C09589 (+)-Mecambroline
    C01516 Morphine
    C01735 Morphinone
    C19985 Nantenine
    C09591 Narceine
    C09592 alpha-Narcotine
    C09593 Narcotoline
    C08534 Narwedine
    C16703 N-Demethylnarwedine
    C09594 Neopine
    C06172 Neopinone
    C09595 Nitidine
    C06518 (S)-Nororientaline
    C09596 Obaberine
    C09597 Ochotensine
    C06175 Oripavine
    C09598 Oxyacanthine
    C05315 Palmatine
    C02890 Tetrahydropalmatine
    C06533 Papaverine
    C09599 Parfumine
    C09604 (-)-Pellotine
    C09608 Phaeantharine
    C05189 Protopine
    C05190 6-Hydroxyprotopine
    C09612 Psychotrine
    C09613 Pukateine
    C09615 Pycnamine
    C05178 (R)-Reticuline
    C02105 (S)-Reticuline
    C06516 (R)-Norreticuline
    C06520 (S)-Norreticuline
    C09624 Rodiasine
    C09642 (-)-Salsolinol
    C05179 Salutaridine
    C05220 Salutaridinol
    C06162 Sanguinarine
    C05191 Dihydrosanguinarine
    C05247 10-Hydroxydihydrosanguinarine
    C02106 (S)-Scoulerine
    C09643 Sinomenine
    C05175 Stylopine
    C06163 (S)-cis-N-methylstylopine
    C09654 (+)-Tetrandrine
    C09655 Thalicarpine
    C09656 Thalidasine
    C09590 Thalmidine
    C09659 Thalmine
    C09661 Thalsimine
    C06173 Thebaine
    C09550 Isothebaine
    C09667 Tiliacorine
    C07547 Tubocurarine
    C09248 Tubulosine
    C11817 Deoxytubulosine
    C09670 Xylopine
    C09671 Xylopinine
  Thiazole alkaloids
    C04294 5-(2-Hydroxyethyl)-4-methylthiazole
    C04327 4-Methyl-5-(2-phosphoethyl)-thiazole
  Tyramine derivatives
    C10575 Candicine
    C03758 Dopamine
    C06199 Hordenine
    C06546 Mescaline
    C08310 N-Methylmescaline
    C00483 Tyramine
    C02442 N-Methyltyramine
Alkaloids derived from tryptophan and anthranilic acid
  Acridone alkaloids
    C10632 Acronycine
    C10643 Arborinine
    C10644 Atalanine
    C10645 Atalaphylline
    C10653 Buntanine
    C10666 Evoprenine
    C10668 Evoxanthidine
    C10681 Furofoline I
    C10685 Glycobismine A
    C10722 Melicopicine
    C10724 Melicopine
    C10738 Rutacridone
    C10739 Rutacridone epoxide
  Indole alkaloids
    C09019 1-Acetylaspidoalbidine
    C09023 Agroclavine
    C09024 Ajmalicine
    C11683 19-epi-Ajmalicine
    C06542 Ajmaline
    C09025 Akuammicine
    C09028 Alstonine
    C11682 Tetrahydroalstonine
    C09034 Apodine
    C09035 Apovincamine
    C09037 Aricine
    C09040 Aspidofractine
    C09042 Aspidospermine
    C09045 Baloxine
    C09046 Bleekerine
    C09054 Borrerine
    C09083 Brevicolline
    C09084 Brucine
    C08299 Bufotenine
    C09107 Catharanthine
    C11680 Cathenamine
    C11681 19-epi-Cathenamine
    C09129 Catharine
    C10904 Cabucine
    C09097 Calycanthidine
    C09139 Coronaridine
    C09144 C-Curarine
    C11679 4,21-Dehydrocorynantheine aldehyde
    C06541 Deserpidine
    C11678 Dialdehyde
    C09146 Eburnamine
    C09149 Eburnamonine
    C11784 Echitovenine
    C09154 Ellipticine
    C09160 Ergine
    C07545 alpha-Ergocryptine
    C07543 Ergonovine
    C07544 Ergotamine
    C09162 Ergocornine
    C09164 Ergocristine
    C06068 Elymoclavine
    C09191 Fruticosonine
    C19982 Gelsedine
    C09203 Gelsemicine
    C09207 Gelsemine
    C02151 Geissoschizine
    C03677 4,21-Dehydrogeissoschizine
    C08304 Gramine
    C09209 Harman
    C06536 Harmaline
    C06538 Harmine
    C11677 Horhammericine
    C09243 Tetrahydroharmine
    C09211 Hodgkinsine
    C09214 Ibogaine
    C09215 Ibogamine
    C00954 Indole-3-acetate
    C09218 Leurosidine
    C09219 Leurosine
    C11676 Lochnericine
    C11812 Lochnerinine
    C07541 Lysergic acid
    C07542 Lysergic acid diethylamide
    C01598 Melatonin
    C11783 Minovincinine
    C11810 Norajmaline
    C11809 17-O-Acetylnorajmaline
    C09230 Olivacine
    C09231 Perlolyrine
    C09233 Psychotridine
    C11632 Polyneuridine aldehyde
    C09234 Quadrigemine A
    C06539 Reserpine
    C06540 Rescinnamine
    C02074 Raucaffricine
    C09240 Sempervirine
    C00780 Serotonin
    C09241 Serpentine
    C06522 Strychnine
    C16724 Strictosamide
    C11691 Stemmadenine
    C03470 3-alpha(S)-Strictosidine
    C09239 Sarpagine
    C11635 10-Deoxysarpagine
    C03309 Strictosidine aglycone
    C09274 Tabernanthine
    C09244 Tabersonine
    C04578 16-Methoxy-2,3-dihydro-3-hydroxytabersonine
    C11642 19-Hydroxytabersonine
    C11643 16-Hydroxytabersonine
    C11675 16-Methoxytabersonine
    C12179 Tazettine
    C09246 C-Toxiferine I
    C00398 Tryptamine
    C06213 N-Methyltryptamine
    C08302 N,N-Dimethyltryptamine
    C08309 N,N-Dimethyl-5-methoxytryptamine
    C11634 Vellosimine
    C11633 16-Epivellosimine
    C07201 Vinblastine
    C11641 3',4'-Anhydrovinblastine
    C09251 Vincamine
    C07204 Vincristine
    C01626 Vindoline
    C01091 Deacetylvindoline
    C02673 Desacetoxyvindoline
    C11807 Vinorine
    C09255 Vomicine
    C01761 Vomilenine
    C11808 1,2-Dihydrovomilenine
    C09256 Yohimbine
  Quinazoline alkaloids
    C10635 Aniflorine
    C10637 Anisessine
    C10639 Anisotine
    C10642 Arborine
    C09187 Evodiamine
    C10677 Febrifugine
    C10687 Glycophymoline
    C10688 Glycosminine
    C10733 Peganine
    C10656 Deoxypeganine
    C09238 Rutecarpine
    C10742 Tryptanthrine
    C10743 Vasicinol
    C10744 Vasicinone
  Quinoline alkaloids
    C10629 Acronidine
    C10631 Acronycidine
    C10634 Acrophylline
    C09032 Angustine
    C10641 Aurachin D
    C10660 Dictamnine
    C10697 Isodictamnine
    C10647 Balfourodine
    C10648 Balfourodinium
    C10649 Bucharaine
    C10652 Bucharidine
    C01897 Camptothecin
    C10654 Casimiroin
    C11379 Cinchonidine
    C06528 Cinchonine
    C10655 Cusparine
    C10661 Dubamine
    C10662 Dubinidine
    C10663 Echinopsine
    C10665 Echinorine
    C10670 Evoxine
    C10676 gamma-Fagarine
    C10678 Flindersiamine
    C10679 Flindersine
    C10731 N-Methylflindersine
    C10683 Galipine
    C10686 Glycoperine
    C10689 Graveoline
    C10691 Haplodimerine
    C10692 Haplophyllidine
    C10694 Haplopine
    C16641 Irinotecan
    C10699 Japonine
    C10701 Kokusaginine
    C10703 Leiokinine A
    C10705 Lemobiline
    C10710 Lunacridine
    C10711 Lunacrine
    C10713 Lunamarine
    C10714 Maculine
    C10716 Maculosidine
    C10718 Maculosine
    C10727 Melochinone
    C10732 O-Methylptelefolonium
    C10734 Pteleatine
    C10735 Ribalinium
    C06527 Quinidine
    C07344 3-Hydroxyquinine
    C10696 Hydroquinidine
    C10736 Robustine
    C10740 Skimmianine
    C10741 Swietenidin B
    C10745 Veprisinium
  Pyrroloindole alkaloids
    C09133 (-)-Chimonanthine
    C09170 Eseramine
    C09176 Eseridine
    C06535 Physostigmine
    C09232 Physovenine
Alkaloids derived from histidine
  Imidazole alkaloids
    C16696 Dolichotheline
    C07474 Pilocarpine
    C10610 Pilosine
Alkaloids derived by amination reactions
  Acetate derived alkaloids
    C10138 gamma-Coniceine
    C06523 Coniine
    C10159 Methylconiine
    C10165 Pinidine
    C09335 Ancistrocladine
    C12340 Ancistrotectorine
    C12339 Dioncopeltine A
    C12336 Dioncophylline A
    C12337 Dioncophylline C
    C12338 Korupensamine A
  Phenylalanine derived alkaloids
    C08300 D-Cathine
    C08301 D-Cathinone
    C01575 Ephedrine
    C02765 (+)-Pseudoephedrine
  Terpenoid alkaloids
    C08655 Aconifine
    C19990 Aconine
    C06091 Aconitine
    C08654 Acetylbrowniine
    C08656 Ajaconine
    C08657 Anhwiedelphinine
    C08658 Anopterine
    C08660 Atisine
    C08661 Avadharidine
    C08662 Barbinine
    C08669 Cassaidine
    C08670 Cassaine
    C08667 Cardiopetalidine
    C08671 Condelphine
    C08672 Cuauchichicine
    C08674 Delavaine A
    C08675 Delcorine
    C08676 Delcosine
    C08677 Delphinine
    C08678 Delsoline
    C08679 Deltaline
    C08680 Denudatine
    C08681 Elatine
    C08682 Erythrophleguine
    C08683 Falaconitine
    C08684 Finaconitine
    C08685 Garryine
    C08687 Hetisine
    C08688 Hypaconitine
    C08659 Inuline
    C08689 Icaceine
    C08690 Icacine
    C08691 Indaconitine
    C08692 Jesaconitine
    C08693 Karakoline
    C08694 Lappaconitine
    C08695 Lindheimerine
    C08696 Lycaconitine
    C08697 Lycoctonine
    C08698 Mesaconitine
    C08699 Methyllycaconitine
    C08700 Napelline
    C08701 Norerythrostachaldine
    C08702 Nudicauline
    C08673 14-Deacetylnudicauline
    C08704 Pseudoaconitine
    C08705 Ryanodine
    C08668 Septentriodine
    C08706 Septentrionine
    C08707 Songorine
    C08708 Spiradine A
    C08709 Spiramine A
    C08710 Spirasine I
    C08711 Spiredine
    C08712 Staphidine
    C08713 Talatizamine
    C08714 Thalicsessine
    C08715 Tricornine
    C06092 Veatchine
  Steroid alkaloids
    C06543 Solanidine
    C06545 Conessine
    C10795 Buxamine E
    C10796 alpha-Chaconine
    C10797 Cyclobuxine D
    C10798 Cyclopamine
    C10799 Cycloprotobuxine C
    C10801 Cyclovirobuxine C
    C10803 Demissine
    C10806 Funtumine
    C10807 Germine
    C10808 Imperialine
    C10810 Irehine
    C10811 Jervine
    C10813 Kurchessine
    C10814 Paravallarine
    C10830 Peimine
    C10815 Protoveratrine A
    C10816 Protoveratrine B
    C10817 Protoverine
    C10818 Solacapine
    C10819 Solamargine
    C10820 Solanine
    C10821 Solanocapsine
    C10822 Solasodine
    C10824 Solasonine
    C10825 Terminaline
    C10826 Tomatidine
    C10827 Tomatine
    C10828 Veracevine
    C10829 Veratramine
    C06544 Veratridine
    C10831 Zygadenine
Others
  Purine alkaloids
    C07481 Caffeine
    C16359 1-Methyluric acid
    C16355 7-Methyluric acid
    C16356 1,7-Dimethyluric acid
    C16360 3,7-Dimethyluric acid
    C16361 1,3,7-Trimethyluric acid
    C07130 Theophylline
    C07480 Theobromine
    C00385 Xanthine
    C00262 Hypoxanthine
    C16358 1-Methylxanthine
    C16357 3-Methylxanthine
    C16353 7-Methylxanthine
    C13747 1,7-Dimethylxanthine
    C01762 Xanthosine
    C00655 Xanthosine 5'-phosphate
    C16352 7-Methylxanthosine
  Others
    C10570 Annuloline
    C10573 Calycanthine
    C12227 Chelerythrine
    C10596 Halfordinol

## Flavonoids
Flavonoids
  Aurones
    C08576 Aureusidin
    C16409 Aureusidin 6-O-glucoside
    C08577 Bracteatin
    C16410 Bracteatin 6-O-glucoside
    C08644 Hispidol
    C08651 Leptosidin
    C08720 Maritimetin
    C08722 4,5-Methylenedioxy-6-hydroxyaurone
  Chalcones
    C08573 Abyssinone VI
    C08578 Butein
    C08649 Isobutrin
    C08598 Carthamone
    C15525 Eriodictyol chalcone
    C16405 Homoeriodictyol chalcone
    C08648 Isobavachalcone
    C08650 Isoliquiritigenin
    C06561 Naringenin chalcone
    C08724 Okanin
    C15531 2'-O-Methylisoliquiritigenin
    C16404 Pinocembrin chalcone
    C16408 2',3,4,4',6'-Peptahydroxychalcone 4'-O-glucoside
    C16407 2',4,4',6'-Tetrahydroxychalcone 4'-O-glucoside
    C16417 Xanthohumol
    C16416 Desmethylxanthohumol
  Dihydrochalcones
    C09471 Asebogenin
    C09618 Davidigenin
    C09644 2',6'-Dihydroxy-4'-methoxydihydrochalcone
    C09754 Glycyphyllin
    C09807 Odoratol
    C09774 2'-O-Methylodoratol
    C00774 Phloretin
    C01604 Phlorizin
    C09829 Piperaduncin B
    C09975 2',4',6'-Trihydroxy-3'-formyldihydrochalcone
    C09978 Uvaretin
    C09759 Isouvaretin
  Flavanones
    C09318 Abyssinone I
    C09319 Abyssinone V
    C09479 Betagarin
    C09616 Butrin
    C15019 2,3-Dihydro-2-(4-hydroxyphenyl)-5,6,7-trimethoxy-4H-1-benzopyran-4-one
    C15118 2,3-Dihydro-2-(4-methoxyphenyl)-5,6,7-trimethoxy-4H-1-benzopyran-4-one
    C09732 Eriocitrin
    C09805 Neoeriocitrin
    C05631 Eriodictyol
    C09734 Farrerol
    C09752 Glabranin
    C01709 Hesperetin
    C16422 Hesperetin 7-O-glucoside
    C09755 Hesperidin
    C09806 Neohesperidin
    C09756 Homoeriodictyol
    C09831 5'-Prenylhomoeriodictyol
    C14290 7-Hydroxyflavanone
    C09724 Lonchocarpol A
    C09762 Liquiritigenin
    C00509 Naringenin
    C09099 Naringenin 7-O-beta-D-glucoside
    C16492 8-C-Glucosylnaringenin
    C09789 Naringin
    C09793 Narirutin
    C09827 Pinocembrin
    C09828 Pinocembrin 7-rhamnosylglucoside
    C16419 Pinostrobin
    C09830 Poncirin
    C09833 Sakuranetin
    C05334 Isosakuranetin
    C08600 Silandrin
    C08719 Sophoranone
    C09939 Strobopinin
  Flavones
    C01470 Acacetin
    C09982 Acerosin
    C01477 Apigenin
    C04608 Apigenin 7-O-beta-D-glucoside
    C04858 Apigenin 7-O-[beta-D-apiosyl-(1->2)-beta-D-glucoside]
    C10019 Apigenin 7,4'-dimethyl ether
    C10020 Apigenin 7-(6''-malonylglucoside)
    C12627 Apigenin 7-O-neohesperidoside
    C10023 Baicalein
    C10024 Baicalein 5,6,7-trimethyl ether
    C10025 Baicalin
    C10026 Carlinoside
    C10028 Chrysin
    C11621 Tectochrysin
    C11325 8-(3,3-Dimethylallyl)chrysin
    C04293 Chrysoeriol
    C10032 Cirsilineol
    C10033 Cirsiliol
    C10072 6-Hydroxyluteolin
    C10104 6-Methoxyluteolin 7-rhamnoside
    C10079 Isoetin
    C01821 Isoorientin
    C03870 Isoorientin 2''-O-rhamnoside
    C05990 Isoscoparine
    C10035 Dasytrichone
    C10029 5,7-Dimethoxyflavone
    C10038 Diosmetin
    C10039 Diosmin
    C10040 Eupatilin
    C10594 Ficine
    C10601 Isoficine
    C15608 Flavone (generic compound)
    C10043 Flavone
    C14344 4',6-Dihydroxyflavone
    C12123 7,4'-Dihydroxyflavone
    C11264 7-Hydroxyflavone
    C15109 Gardenin B
    C10046 Genkwanin
    C10047 Geraldone
    C10058 Hispidulin
    C10078 Hypolaetin
    C10102 Lucenin-2
    C01514 Luteolin
    C03515 Luteolin 7-O-glucuronide
    C03951 Luteolin 7-O-beta-D-glucoside
    C04900 Luteolin 7-O-[beta-D-glucuronosyl-(1->2)-beta-D-glucuronide]-4'-O-beta-D-glucuronide
    C12632 Luteolin 7-O-[beta-D-glucuronosyl-(1->2)-beta-D-glucuronide]
    C10103 Luteolin 7-O-(6''-malonylglucoside)
    C05622 Malonylapiin
    C10109 Neocarlinoside
    C10110 Neoschaftoside
    C10111 Nevadensin
    C10112 Nobiletin
    C10113 Norwogonin
    C10114 Orientin
    C10119 Pedalitin
    C10609 Phyllospadine
    C10121 Primetin
    C08064 Saponarin
    C10181 Schaftoside
    C10183 Scullcapflavone II
    C10184 Scutellarein
    C10097 Isoscutellarein
    C10186 Sinensetin
    C10187 Swertiajaponin
    C10190 Tangeretin
    C10191 Thymonin
    C10192 Tricetin
    C10193 Tricin
    C12630 Scolymoside
    C12629 Isoswertisin 2''-rhamnoside
    C14472 4',5,6,7-Tetramethoxyflavone
    C14942 2-(2,4,5-Trimethoxyphenyl)-5,6,7,8-tetramethoxy-4H-1-benzopyran-4-one
    C14953 2-(3,4,5-Trimethoxyphenyl)-5,6,7,8-tetramethoxy-4H-1-benzopyran-4-one
    C14985 6-Hydroxy-2-(4-methoxyphenyl)-5,7-dimethoxy-4H-1-benzopyran-4-one
    C10195 Vicenin-2
    C10196 Violanthin
    C01460 Vitexin
    C04024 Vitexin 2''-O-beta-D-glucoside
    C12628 Vitexin 2''-O-beta-L-rhamnoside
    C01714 Isovitexin
    C10197 Wogonin
  Flavonols
    C10021 Axillarin
    C10022 Azaleatin
    C10030 Chrysosplenetin
    C10031 Chrysosplenol C
    C04552 Chrysosplenol D
    C04527 Corniculatusin
    C10036 Datiscetin
    C11576 6-(3,3-DMA)galangin
    C10041 Fisetin
    C10049 Glepidotin A
    C04109 Gossypetin
    C10050 Gossypetin 8-rhamnoside
    C10073 Hyperin
    C10084 Isorhamnetin
    C05903 Kaempferol
    C12249 Kaempferol 3-O-glucoside
    C12626 Kaempferol-3-O-galactoside
    C12634 Kaempferol 3-O-beta-D-glucosyl-(1->2)-beta-D-glucoside
    C12635 Kaempferol 3-sophorotrioside
    C16490 Kaempferol 3-O-beta-D-glucosylgalactoside
    C10068 6-Hydroxykaempferol
    C02806 8-Hydroxykaempferol
    C10037 Resokaempherol
    C10098 Kaempferide
    C11580 8-(1,1-DMA)kaempferide
    C12633 Laricitrin
    C10602 Lilaline
    C05902 3-Methoxyapigenin
    C11577 3-Methylgalangin
    C10105 Morin
    C10107 Myricetin
    C10108 Myricitrin
    C10115 Oxyanin A
    C10116 Oxyanin B
    C10117 Pachypodol
    C10118 Patuletin
    C10120 Pinoquercetin
    C00389 Quercetin
    C05623 Quercetin 3-O-glucoside
    C03897 Quercetin 3,3',7-trissulfate
    C03898 Quercetin 3,4',7-trissulfate
    C00616 Quercetin 3-sulfate
    C01155 Quercetin 3,3'-bissulfate
    C01156 Quercetin 3,4'-bissulfate
    C10175 Quercetin 3-(2G-xylosylrutinoside)
    C12638 Quercetin 3-O-(6-O-malonyl-beta-D-glucoside)
    C12667 Quercetin 3-O-beta-D-glucosyl-(1->2)-beta-D-glucoside
    C12668 Quercetin 3-O-beta-D-glucosyl-(1->2)-beta-D-glucosyl-(1->2)-beta-D-glucoside
    C04443 3-O-Methylquercetin
    C01265 3,7-Di-O-methylquercetin
    C04444 3,7,4'-Tri-O-methylquercetin
    C10122 Quercetagetin
    C12639 Quercimeritrin
    C01750 Quercitrin
    C10176 Rhamnetin
    C10177 Robinetin
    C10178 Robinin
    C05625 Rutin
    C10180 Santin
    C10185 Sexangularetin
    C11620 Syringetin
    C10188 Tamarixetin
    C10189 Tambulin
    C04581 Tomentin
    C10045 3,5,7-Trimethoxyflavone
    C10194 Velloquercetin
  Dihyroflavonols
    C00974 Dihydrokaempferol
    C01378 Fustin
    C09751 Garbanzol
    C09753 Glepidotin B
    C02906 Dihydromyricetin
    C09764 6-Methoxyaromadendrin 3-O-acetate
    C09803 Neoastilbin
    C09808 Phellamurin
    C09826 Pinobanksin
    C16418 Pinobanksin 3-O-acetate
    C08717 Silychristin
    C07610 Silymarin
    C01617 Taxifolin
    C09967 Taxifolin 3-O-acetate
    C09770 6-Methoxytaxifolin
  Flavans
    C09478 Auriculoside
    C09505 Broussin
    C09636 Diffutin
    C09641 7,4'-Dihydroxyflavan
    C09646 7,3'-Dihydroxy-4'-methoxy-8-methylflavan
    C09650 7,4'-Dihydroxy-8-methylflavan
    C09757 7-Hydroxyflavan
    C09760 Kazinol A
  Flavan 3-ols
    C09320 Afzelechin
    C12128 (-)-Epiafzelechin
    C06562 (+)-Catechin
    C14079 (-)-Catechin
    C09617 Catechin 7-O-beta-D-xyloside
    C09727 (-)-Epicatechin
    C09728 (+)-Epicatechin
    C12127 (+)-Gallocatechin
    C12136 (-)-Epigallocatechin
    C09731 Epigallocatechin 3-gallate
    C09735 Fisetinidol
  Flavan 4-ols
    C12124 Apiforol
    C05907 Luteoforol
    C09970 Tephrowatsin A
  Flavan 3,4-diols
    C05906 Leucocyanidin
    C09736 5-Deoxyleucocyanidin
    C05909 Leucodelphinidin
    C03648 cis-3,4-Leucopelargonidin
    C16415 5-Deoxyleucopelargonidin
  Anthocyanidins and anthocyanins
    C16354 Albireodelphin
    C08574 Apigeninidin
    C08604 Chrysanthemin
    C05905 Cyanidin
    C04491 Cyanidin-3-rhamnoglucoside chloride
    C08620 Cyanidin 3-O-rutinoside
    C08647 Cyanidin 3-O-galactoside
    C08629 Cyanidin 3,5,3'-tri-O-glucoside
    C12095 Cyanidin 3-O-(6-O-p-coumaroyl)glucoside
    C12096 Cyanidin 3-O-(6-O-p-coumaroyl)glucoside-5-O-glucoside
    C12643 Cyanidin 3-O-(6-O-malonyl-beta-D-glucoside)
    C12646 Cyanidin 3-O-rutinoside 5-O-beta-D-glucoside
    C16289 Cyanidin 3-O-3'',6''-O-dimalonylglucoside
    C16306 Cyanidin 3-O-sophoroside
    C16350 Cyanidin 3-O-beta-D-glucoside 5-O-(6-coumaroyl-beta-D-glucoside)
    C16373 Cyanidin-3-O-(6''-O-malonyl-2''-O-glucuronyl)glucoside
    C16292 Cyanidin-3-(p-coumaroyl)-rutinoside-5-glucoside
    C16369 Cyanidin 3-(6-p-caffeoyl)glucoside
    C16372 Cyanidin 3-glucoside 5-caffeoylglucoside
